Pathway figure: Development and Validation of a High-Performance Liquid Chromatography–Tandem Mass Spectrometry Method for the Simultaneous Determination of Irinotecan and Its Main Metabolites in Human Plasma and Its Application in a Clinical Pharmacokinetic Study
Paper: Development and Validation of a High-Performance Liquid Chromatography–Tandem Mass Spectrometry Method for the Simultaneous Determination of Irinotecan and Its Main Metabolites in Human Plasma and Its Application in a Clinical Pharmacokinetic Study. Elena Marangon, et al. PLoS One. 2015;10(2):e0118194. PMC4331511, F1
Text mining of the figure suggests these Homo sapiens genes: CES3, CES1, CES5A, CES4A, CES2, APC

Caption: Cyt P450: cytochrome P450; UGT1A1: UDP-glucoronosyltransferase 1A1.
